RHEA:86183: (3R)-hydroxy-(9Z)-octadecenoyl-CoA + NAD(+) = 3-oxo-(9Z-octadecenoyl)-CoA + NADH + H(+)

Left side:
- (3R)-hydroxy-(9Z)-octadecenoyl-CoA [(3R,9Z)-hydroxyoctadec-9-enoyl-CoA(4−)]: CHEBI:235452; formula C39H64N7O18P3S, charge -4; SMILES CCCCCCCC/C=C\CCCCC[C@@H](O)CC(=O)SCCNC(=O)CCNC(=O)[C@H](O)C(C)(C)COP(=O)([O-])OP(=O)([O-])OC[C@H]1O[C@@H](n2cnc3c(N)ncnc32)[C@H](O)[C@@H]1OP(=O)([O-])[O-]
- NAD(+) [NAD(1−)]: CHEBI:57540; formula C21H26N7O14P2, charge -1; SMILES NC(=O)c1ccc[n+]([C@@H]2O[C@H](COP(=O)([O-])OP(=O)([O-])OC[C@H]3O[C@@H](n4cnc5c(N)ncnc54)[C@H](O)[C@@H]3O)[C@@H](O)[C@H]2O)c1
Right side:
- 3-oxo-(9Z-octadecenoyl)-CoA [3-oxooleoyl-CoA(4−)]: CHEBI:87695; formula C39H62N7O18P3S, charge -4; SMILES CCCCCCCC/C=C\CCCCCC(=O)CC(=O)SCCNC(=O)CCNC(=O)[C@H](O)C(C)(C)COP(=O)([O-])OP(=O)([O-])OC[C@H]1O[C@@H](n2cnc3c(N)ncnc32)[C@H](O)[C@@H]1OP(=O)([O-])[O-]
- NADH [NADH(2−)]: CHEBI:57945; formula C21H27N7O14P2, charge -2; SMILES NC(=O)C1=CN([C@@H]2O[C@H](COP(=O)([O-])OP(=O)([O-])OC[C@H]3O[C@@H](n4cnc5c(N)ncnc54)[C@H](O)[C@@H]3O)[C@@H](O)[C@H]2O)C=CC1
- H(+) [hydron]: CHEBI:15378; formula H, charge 1; SMILES [H+]
Reaction SMILES (left to right): CCCCCCCC/C=C\CCCCC[C@@H](O)CC(=O)SCCNC(=O)CCNC(=O)[C@H](O)C(C)(C)COP(=O)([O-])OP(=O)([O-])OC[C@H]1O[C@@H](N2C=NC3=C2N=CN=C3N)[C@H](O)[C@@H]1OP(=O)([O-])[O-].NC(=O)C1=CC=C[N+]([C@@H]2O[C@H](COP(=O)([O-])OP(=O)([O-])OC[C@H]3O[C@@H](N4C=NC5=C4N=CN=C5N)[C@H](O)[C@@H]3O)[C@@H](O)[C@H]2O)=C1>>CCCCCCCC/C=C\CCCCCC(=O)CC(=O)SCCNC(=O)CCNC(=O)[C@H](O)C(C)(C)COP(=O)([O-])OP(=O)([O-])OC[C@H]1O[C@@H](N2C=NC3=C2N=CN=C3N)[C@H](O)[C@@H]1OP(=O)([O-])[O-].NC(=O)C1=CN([C@@H]2O[C@H](COP(=O)([O-])OP(=O)([O-])OC[C@H]3O[C@@H](N4C=NC5=C4N=CN=C5N)[C@H](O)[C@@H]3O)[C@@H](O)[C@H]2O)C=CC1.[H+]
Status: preliminary, chemically balanced.
Comment: Inferred from experimental evidence in parent RHEA:78935.
Specific form of: a long-chain (3R)-hydroxyacyl-CoA + NAD(+) = a long-chain 3-oxo-fatty acyl-CoA + NADH + H(+) (RHEA:78935)

Enzymes curated in Swiss-Prot (3 proteins, 3 organisms):
- Homo sapiens (Human): HSD17B4, Peroxisomal multifunctional enzyme type 2 (P51659; physiological direction left-to-right; curator inference; PMID:11734571, PMID:15060085)
- Mus musculus (Mouse): Hsd17b4, Peroxisomal multifunctional enzyme type 2 (P51660; physiological direction left-to-right; by similarity)
- Rattus norvegicus (Rat): Hsd17b4, Peroxisomal multifunctional enzyme type 2 (P97852; physiological direction left-to-right; by similarity)

Literature: PMID:35951481
